Frequently altered signaling pathways in SCLC
Small cells – big issues: biological implications and preclinical advancements in small cell lung cancer. Anna Solta, et al. Mol Cancer. 2024;23(NA). PMC10893629, F4

Frequently altered signaling pathways in SCLC. a The Hippo signaling pathway discriminates between active (ON) and inactive (OFF) states. When Hippo signaling is on, the phosphorylation of SAV1 is mediated by MST1/2, both further activating MOB1A/B and LATS1/2 via phosphorylation. Ultimately, the YAP/TAZ complex is phosphorylated and degraded, resulting in transcriptional repression. Or in contrast, when Hippo signaling is off, the phosphorylation cascade does not take place. The YAP/TAZ complex translocates into the nucleus and interacts with TEAD, leading to transcriptional activation. b The Notch signaling pathway is mediated between signal-sending and signal-receiving cells via interaction of the Notch receptor and a Notch ligand (DLL or JAG). Consecutively, the Notch receptor is cleaved; NICD translocates into the nucleus and activates the transcription of target genes in signal-receiving cells (e.g. HES, HEY, and MYC). ASCL1 is categorized as a master regulator of NE differentiation via high expression of the non-functional DLL3 at the golgi apparatus. DLL3 acts as a dominant-negative inhibitor of Notch signaling and orchestrates the degradation of other Notch members. HES and HEY family members encode transcriptional repressors of ASCL1. Notch negatively regulates NE differentiation in SCLC. High ASCL1 expression levels significantly correlate with NE differentiation. c Hedgehog signaling is activated by the binding of SHH to PTCH1. This leads to the shift of inhibitory activity towards SUFU (green path). Subsequently, the GLI1 monomer translocates into the nucleus and promotes gene transcription. When PTCH1 exerts its inhibitory effects against SMO, SUFU and GLI1 build a complex which inactivates the expression of HH target genes (red path). d Epigenetic reprogramming plays an instrumental role in SCLC via methylation / acetylation of DNA/histones. Key chromatin modifiers are EZH2, the CREBBP/EP300 complex, and the KMT2 family proteins which each target the amino acids K27, K18, or K4 of histone 3, respectively. Created with BioRender.com. ASCL1 - Achaete-scute homologue 1; DLL3 - Delta-like protein 3; REST - RE1-silencing transcription factor; HES - HES family BHLH transcription factor 1; HEY - HES-related repressor protein 1; MYC - MYC proto-oncogene; CYCD1 - Cyclin D1; p21 - Cyclin dependent kinase inhibitor 1A; MOB1A/B - MOB kinase activator 1A/B; MST1/2 - Mammalian sterile 20-like kinases 1 and 2; LATS1/2 - Large tumor suppressor kinase 1/2; SAV1 - Salvador homolog 1; YAP1 - Yes-associated protein 1; TAZ - Tafazzin family protein; TEAD - TEA domain transcription factor; EZH2 - Enhancer of zeste homolog 2; Me - Methylation; Ac - Acetylation; CREBBP - CREB binding protein; EP300 - E1A binding protein P300; H2A/2B/3/4 - Histone 2A/2B/3/4; KMT2 - Lysine methyltransferase 2; SHH - Sonic hedgehog; GLI1 - GLI family zinc finger 1; SUFU - SUFU negative regulator of hedgehog signaling; PTCH1/2 - Patched 1; SMO - Smoothened, frizzled class receptor; BCL2 - B-cell lymphoma 2; SOX2 - SRY-box transcription factor 2

Candidate Homo sapiens genes, from OCR of the figure and alias matching: MOB1B, MOB1A, LATS2, LATS1, MST1, SAV1, BCL2, SOX2, PTCH1, GLI1, ASCL1, DLL3, REST, MYC, HEY, EZH2, CREBBP, EP300, SUFU, SHH, SMO, ME3
